Curated chemical-gene interactions, Comparative Toxicogenomics Database
Organism: Rattus norvegicus

Interactions in context:
- [bisphenol A co-treated with enzacamene co-treated with octylmethoxycinnamate co-treated with butylparaben co-treated with the compound co-treated with Acetaminophen] results in decreased expression of ACTN1 mRNA (PMID 25607892)
- [bisphenol A co-treated with enzacamene co-treated with octylmethoxycinnamate co-treated with butylparaben co-treated with the compound co-treated with Acetaminophen] results in decreased expression of ADAM17 mRNA (PMID 25607892)
- [bisphenol A co-treated with enzacamene co-treated with octylmethoxycinnamate co-treated with butylparaben co-treated with the compound co-treated with Acetaminophen] results in decreased expression of BSN mRNA (PMID 25607892)
- [bisphenol A co-treated with enzacamene co-treated with octylmethoxycinnamate co-treated with butylparaben co-treated with the compound co-treated with Acetaminophen] affects the expression of CACNA1C mRNA (PMID 25607892)
- [bisphenol A co-treated with enzacamene co-treated with octylmethoxycinnamate co-treated with butylparaben co-treated with the compound co-treated with Acetaminophen] results in increased expression of CACNA1D mRNA (PMID 25607892)
- [bisphenol A co-treated with enzacamene co-treated with octylmethoxycinnamate co-treated with butylparaben co-treated with the compound co-treated with Acetaminophen] results in decreased expression of CACNA1G mRNA (PMID 25607892)
- [bisphenol A co-treated with enzacamene co-treated with octylmethoxycinnamate co-treated with butylparaben co-treated with the compound co-treated with Acetaminophen] results in decreased expression of CACNA1I mRNA (PMID 25607892)
- [bisphenol A co-treated with enzacamene co-treated with octylmethoxycinnamate co-treated with butylparaben co-treated with the compound co-treated with Acetaminophen] results in increased expression of CACNA2D1 mRNA (PMID 25607892)
- [bisphenol A co-treated with enzacamene co-treated with octylmethoxycinnamate co-treated with butylparaben co-treated with the compound co-treated with Acetaminophen] results in increased expression of CACNA2D2 mRNA (PMID 25607892)
- [bisphenol A co-treated with enzacamene co-treated with octylmethoxycinnamate co-treated with butylparaben co-treated with the compound co-treated with Acetaminophen] affects the expression of CACNA2D3 mRNA (PMID 25607892)
- [bisphenol A co-treated with enzacamene co-treated with octylmethoxycinnamate co-treated with butylparaben co-treated with the compound co-treated with Acetaminophen] results in decreased expression of CACNB2 mRNA (PMID 25607892)
- [bisphenol A co-treated with enzacamene co-treated with octylmethoxycinnamate co-treated with butylparaben co-treated with the compound co-treated with Acetaminophen] results in increased expression of CACNB3 mRNA (PMID 25607892)
- [bisphenol A co-treated with enzacamene co-treated with octylmethoxycinnamate co-treated with butylparaben co-treated with the compound co-treated with Acetaminophen] results in decreased expression of CACNG6 mRNA (PMID 25607892)
- [bisphenol A co-treated with enzacamene co-treated with octylmethoxycinnamate co-treated with butylparaben co-treated with the compound co-treated with Acetaminophen] results in increased expression of CAMK2B mRNA (PMID 25607892)
- [bisphenol A co-treated with enzacamene co-treated with octylmethoxycinnamate co-treated with butylparaben co-treated with the compound co-treated with Acetaminophen] results in decreased expression of CASK mRNA (PMID 25607892)
- [bisphenol A co-treated with enzacamene co-treated with octylmethoxycinnamate co-treated with butylparaben co-treated with the compound co-treated with Acetaminophen] results in decreased expression of CD44 mRNA (PMID 25607892)
- [bisphenol A co-treated with enzacamene co-treated with octylmethoxycinnamate co-treated with butylparaben co-treated with the compound co-treated with Acetaminophen] results in decreased expression of CNTN3 mRNA (PMID 25607892)
- [bisphenol A co-treated with enzacamene co-treated with octylmethoxycinnamate co-treated with butylparaben co-treated with the compound co-treated with Acetaminophen] results in decreased expression of CNTN4 mRNA (PMID 25607892)
- [Pesticides co-treated with Phthalic Acids co-treated with the compound] results in decreased expression of CYP11A1 mRNA (PMID 29945228)
- [Pesticides co-treated with Phthalic Acids co-treated with the compound] results in decreased expression of CYP11B1 mRNA (PMID 29945228)
- [Pesticides co-treated with Phthalic Acids co-treated with the compound] results in decreased expression of CYP11B2 mRNA (PMID 29945228)
- [bisphenol A co-treated with enzacamene co-treated with octylmethoxycinnamate co-treated with butylparaben co-treated with the compound co-treated with Acetaminophen] results in increased expression of CYP17A1 mRNA (PMID 25607892)
- [Pesticides co-treated with Phthalic Acids co-treated with the compound] results in decreased expression of CYP17A1 mRNA (PMID 29945228)
- [bisphenol A co-treated with enzacamene co-treated with octylmethoxycinnamate co-treated with butylparaben co-treated with the compound co-treated with Acetaminophen] results in increased expression of CYP19A1 mRNA (PMID 25607892)
- [bisphenol A co-treated with enzacamene co-treated with octylmethoxycinnamate co-treated with butylparaben co-treated with the compound co-treated with Acetaminophen] results in decreased expression of DCC mRNA (PMID 25607892)
- [Pesticides co-treated with Phthalic Acids co-treated with the compound] results in decreased expression of DHCR7 mRNA (PMID 29945228)
- [bisphenol A co-treated with enzacamene co-treated with octylmethoxycinnamate co-treated with butylparaben co-treated with the compound co-treated with Acetaminophen] results in decreased expression of DLG4 mRNA (PMID 25607892)
- [bisphenol A co-treated with enzacamene co-treated with octylmethoxycinnamate co-treated with butylparaben co-treated with the compound co-treated with Acetaminophen] results in increased expression of DLGAP3 mRNA (PMID 25607892)
- [bisphenol A co-treated with enzacamene co-treated with octylmethoxycinnamate co-treated with butylparaben co-treated with the compound co-treated with Acetaminophen] results in decreased expression of DNMT3A mRNA (PMID 25607892)
- [bisphenol A co-treated with enzacamene co-treated with octylmethoxycinnamate co-treated with butylparaben co-treated with the compound co-treated with Acetaminophen] results in decreased expression of EGF mRNA (PMID 25607892)
- [bisphenol A co-treated with enzacamene co-treated with octylmethoxycinnamate co-treated with butylparaben co-treated with the compound co-treated with Acetaminophen] results in decreased expression of ERBB2 mRNA (PMID 25607892)
- [bisphenol A co-treated with enzacamene co-treated with octylmethoxycinnamate co-treated with butylparaben co-treated with the compound co-treated with Acetaminophen] results in decreased expression of ERBB3 mRNA (PMID 25607892)
- [bisphenol A co-treated with enzacamene co-treated with octylmethoxycinnamate co-treated with butylparaben co-treated with the compound co-treated with Acetaminophen] results in decreased expression of ERBB4 mRNA (PMID 25607892)
- [bisphenol A co-treated with enzacamene co-treated with octylmethoxycinnamate co-treated with butylparaben co-treated with the compound co-treated with Acetaminophen] results in increased expression of ERBB4 mRNA (PMID 25607892)
- [Pesticides co-treated with Phthalic Acids co-treated with the compound] results in increased expression of ESR1 mRNA (PMID 29945228)
- [Pesticides co-treated with Phthalic Acids co-treated with the compound] results in increased expression of ESR2 mRNA (PMID 29945228)
- [bisphenol A co-treated with enzacamene co-treated with octylmethoxycinnamate co-treated with butylparaben co-treated with the compound co-treated with Acetaminophen] results in decreased expression of GABRA4 mRNA (PMID 25607892)
- [bisphenol A co-treated with enzacamene co-treated with octylmethoxycinnamate co-treated with butylparaben co-treated with the compound co-treated with Acetaminophen] results in decreased expression of GABRB1 mRNA (PMID 25607892)
- [Pesticides co-treated with Phthalic Acids co-treated with the compound] results in increased expression of GATA4 mRNA (PMID 29945228)
- [bisphenol A co-treated with enzacamene co-treated with octylmethoxycinnamate co-treated with butylparaben co-treated with the compound co-treated with Acetaminophen] results in decreased expression of GLS mRNA (PMID 25607892)
- [bisphenol A co-treated with enzacamene co-treated with octylmethoxycinnamate co-treated with butylparaben co-treated with the compound co-treated with Acetaminophen] results in decreased expression of GRIA2 mRNA (PMID 25607892)
- [bisphenol A co-treated with enzacamene co-treated with octylmethoxycinnamate co-treated with butylparaben co-treated with the compound co-treated with Acetaminophen] results in decreased expression of GRIA4 mRNA (PMID 25607892)
- [bisphenol A co-treated with enzacamene co-treated with octylmethoxycinnamate co-treated with butylparaben co-treated with the compound co-treated with Acetaminophen] results in decreased expression of GRIK2 mRNA (PMID 25607892)
- [bisphenol A co-treated with enzacamene co-treated with octylmethoxycinnamate co-treated with butylparaben co-treated with the compound co-treated with Acetaminophen] results in increased expression of GRIN1 mRNA (PMID 25607892)
- [bisphenol A co-treated with enzacamene co-treated with octylmethoxycinnamate co-treated with butylparaben co-treated with the compound co-treated with Acetaminophen] results in decreased expression of GRIN2D mRNA (PMID 25607892)
- [bisphenol A co-treated with enzacamene co-treated with octylmethoxycinnamate co-treated with butylparaben co-treated with the compound co-treated with Acetaminophen] results in decreased expression of GRIP1 mRNA (PMID 25607892)
- [bisphenol A co-treated with enzacamene co-treated with octylmethoxycinnamate co-treated with butylparaben co-treated with the compound co-treated with Acetaminophen] results in increased expression of HES6 mRNA (PMID 25607892)
- [bisphenol A co-treated with enzacamene co-treated with octylmethoxycinnamate co-treated with butylparaben co-treated with the compound co-treated with Acetaminophen] results in increased expression of HSD17B10 mRNA (PMID 25607892)
- [Pesticides co-treated with Phthalic Acids co-treated with the compound] results in increased expression of HSD17B3 mRNA (PMID 29945228)
- [bisphenol A co-treated with enzacamene co-treated with octylmethoxycinnamate co-treated with butylparaben co-treated with the compound co-treated with Acetaminophen] results in decreased expression of HSD17B8 mRNA (PMID 25607892)
- [Pesticides co-treated with Phthalic Acids co-treated with the compound] results in decreased expression of HSD3B1 mRNA (PMID 29945228)
- [bisphenol A co-treated with enzacamene co-treated with octylmethoxycinnamate co-treated with butylparaben co-treated with the compound co-treated with Acetaminophen] results in increased expression of IGF1R mRNA (PMID 25607892)
- [bisphenol A co-treated with enzacamene co-treated with octylmethoxycinnamate co-treated with butylparaben co-treated with the compound co-treated with Acetaminophen] results in decreased expression of IL1RAPL1 mRNA (PMID 25607892)
- [Pesticides co-treated with Phthalic Acids co-treated with the compound] results in decreased expression of INSL3 mRNA (PMID 29945228)
- [Pesticides co-treated with Phthalic Acids co-treated with the compound] results in increased expression of LHX1 mRNA (PMID 29945228)
- [bisphenol A co-treated with enzacamene co-treated with octylmethoxycinnamate co-treated with butylparaben co-treated with the compound co-treated with Acetaminophen] results in decreased expression of MAGI2 mRNA (PMID 25607892)
- [bisphenol A co-treated with enzacamene co-treated with octylmethoxycinnamate co-treated with butylparaben co-treated with the compound co-treated with Acetaminophen] results in decreased expression of MDGA2 mRNA (PMID 25607892)
- [bisphenol A co-treated with enzacamene co-treated with octylmethoxycinnamate co-treated with butylparaben co-treated with the compound co-treated with Acetaminophen] results in decreased expression of NF1 mRNA (PMID 25607892)
- [bisphenol A co-treated with enzacamene co-treated with octylmethoxycinnamate co-treated with butylparaben co-treated with the compound co-treated with Acetaminophen] results in increased expression of NLGN1 mRNA (PMID 25607892)
- [bisphenol A co-treated with enzacamene co-treated with octylmethoxycinnamate co-treated with butylparaben co-treated with the compound co-treated with Acetaminophen] results in increased expression of NOTCH2 mRNA (PMID 25607892)
- [bisphenol A co-treated with enzacamene co-treated with octylmethoxycinnamate co-treated with butylparaben co-treated with the compound co-treated with Acetaminophen] results in increased expression of NOTCH4 mRNA (PMID 25607892)
- [bisphenol A co-treated with enzacamene co-treated with octylmethoxycinnamate co-treated with butylparaben co-treated with the compound co-treated with Acetaminophen] results in increased expression of NR3C2 mRNA (PMID 25607892)
- [bisphenol A co-treated with enzacamene co-treated with octylmethoxycinnamate co-treated with butylparaben co-treated with the compound co-treated with Acetaminophen] results in increased expression of NRCAM mRNA (PMID 25607892)
- [bisphenol A co-treated with enzacamene co-treated with octylmethoxycinnamate co-treated with butylparaben co-treated with the compound co-treated with Acetaminophen] results in decreased expression of NRG1 mRNA (PMID 25607892)
- [bisphenol A co-treated with enzacamene co-treated with octylmethoxycinnamate co-treated with butylparaben co-treated with the compound co-treated with Acetaminophen] results in increased expression of NRXN1 mRNA (PMID 25607892)
- [bisphenol A co-treated with enzacamene co-treated with octylmethoxycinnamate co-treated with butylparaben co-treated with the compound co-treated with Acetaminophen] results in increased expression of NRXN2 mRNA (PMID 25607892)
- [Pesticides co-treated with Phthalic Acids co-treated with the compound] results in increased expression of NTF3 mRNA (PMID 29945228)
- [bisphenol A co-treated with enzacamene co-treated with octylmethoxycinnamate co-treated with butylparaben co-treated with the compound co-treated with Acetaminophen] results in increased expression of NTRK1 mRNA (PMID 25607892)
- [bisphenol A co-treated with enzacamene co-treated with octylmethoxycinnamate co-treated with butylparaben co-treated with the compound co-treated with Acetaminophen] results in decreased expression of NTRK2 mRNA (PMID 25607892)
- [bisphenol A co-treated with enzacamene co-treated with octylmethoxycinnamate co-treated with butylparaben co-treated with the compound co-treated with Acetaminophen] results in increased expression of NTRK3 mRNA (PMID 25607892)
- [bisphenol A co-treated with enzacamene co-treated with octylmethoxycinnamate co-treated with butylparaben co-treated with the compound co-treated with Acetaminophen] results in decreased expression of PGR mRNA (PMID 25607892)
- [Pesticides co-treated with Phthalic Acids co-treated with the compound] results in increased expression of PPARD mRNA (PMID 29945228)
- [bisphenol A co-treated with enzacamene co-treated with octylmethoxycinnamate co-treated with butylparaben co-treated with the compound co-treated with Acetaminophen] results in decreased expression of PRKN mRNA (PMID 25607892)
- [Pesticides co-treated with Phthalic Acids co-treated with the compound] results in increased expression of RARA mRNA (PMID 29945228)
- [bisphenol A co-treated with enzacamene co-treated with octylmethoxycinnamate co-treated with butylparaben co-treated with the compound co-treated with Acetaminophen] results in decreased expression of RELN mRNA (PMID 25607892)
- [Pesticides co-treated with Phthalic Acids co-treated with the compound] results in increased expression of RHOX5 mRNA (PMID 29945228)
- [bisphenol A co-treated with enzacamene co-treated with octylmethoxycinnamate co-treated with butylparaben co-treated with the compound co-treated with Acetaminophen] results in decreased expression of ROBO1 mRNA (PMID 25607892)
- [Pesticides co-treated with Phthalic Acids co-treated with the compound] results in decreased expression of SCARB1 mRNA (PMID 29945228)
- [Pesticides co-treated with Phthalic Acids co-treated with the compound] results in increased expression of SFRP2 mRNA (PMID 29945228)
- [bisphenol A co-treated with enzacamene co-treated with octylmethoxycinnamate co-treated with butylparaben co-treated with the compound co-treated with Acetaminophen] results in increased expression of SHANK1 mRNA (PMID 25607892)
- [bisphenol A co-treated with enzacamene co-treated with octylmethoxycinnamate co-treated with butylparaben co-treated with the compound co-treated with Acetaminophen] results in decreased expression of SHANK2 mRNA (PMID 25607892)
- [bisphenol A co-treated with enzacamene co-treated with octylmethoxycinnamate co-treated with butylparaben co-treated with the compound co-treated with Acetaminophen] results in increased expression of SLC17A7 mRNA (PMID 25607892)
- [bisphenol A co-treated with enzacamene co-treated with octylmethoxycinnamate co-treated with butylparaben co-treated with the compound co-treated with Acetaminophen] results in increased expression of SLC1A1 mRNA (PMID 25607892)
- [bisphenol A co-treated with enzacamene co-treated with octylmethoxycinnamate co-treated with butylparaben co-treated with the compound co-treated with Acetaminophen] results in increased expression of SLC1A3 mRNA (PMID 25607892)
- [bisphenol A co-treated with enzacamene co-treated with octylmethoxycinnamate co-treated with butylparaben co-treated with the compound co-treated with Acetaminophen] results in increased expression of SLC1A6 mRNA (PMID 25607892)
- [Pesticides co-treated with Phthalic Acids co-treated with the compound] results in increased expression of SOX9 mRNA (PMID 29945228)
- [Pesticides co-treated with Phthalic Acids co-treated with the compound] results in increased expression of SRA1 mRNA (PMID 29945228)
- [Pesticides co-treated with Phthalic Acids co-treated with the compound] results in decreased expression of STAR mRNA (PMID 29945228)
- [bisphenol A co-treated with enzacamene co-treated with octylmethoxycinnamate co-treated with butylparaben co-treated with the compound co-treated with Acetaminophen] results in decreased expression of STS mRNA (PMID 25607892)
- [bisphenol A co-treated with enzacamene co-treated with octylmethoxycinnamate co-treated with butylparaben co-treated with the compound co-treated with Acetaminophen] results in increased expression of STXBP1 mRNA (PMID 25607892)
- [bisphenol A co-treated with enzacamene co-treated with octylmethoxycinnamate co-treated with butylparaben co-treated with the compound co-treated with Acetaminophen] results in decreased expression of SYT6 mRNA (PMID 25607892)
- [bisphenol A co-treated with enzacamene co-treated with octylmethoxycinnamate co-treated with butylparaben co-treated with the compound co-treated with Acetaminophen] results in decreased expression of TGFB1 mRNA (PMID 25607892)
- [bisphenol A co-treated with enzacamene co-treated with octylmethoxycinnamate co-treated with butylparaben co-treated with the compound co-treated with Acetaminophen] results in increased expression of TSC2 mRNA (PMID 25607892)
- [bisphenol A co-treated with enzacamene co-treated with octylmethoxycinnamate co-treated with butylparaben co-treated with the compound co-treated with Acetaminophen] results in decreased expression of TSNAX mRNA (PMID 25607892)
- [bisphenol A co-treated with enzacamene co-treated with octylmethoxycinnamate co-treated with butylparaben co-treated with the compound co-treated with Acetaminophen] results in increased expression of UNC5C mRNA (PMID 25607892)
- [bisphenol A co-treated with enzacamene co-treated with octylmethoxycinnamate co-treated with butylparaben co-treated with the compound co-treated with Acetaminophen] results in increased expression of VEGFA mRNA (PMID 25607892)
- [bisphenol A co-treated with enzacamene co-treated with octylmethoxycinnamate co-treated with butylparaben co-treated with the compound co-treated with Acetaminophen] results in decreased expression of VLDLR mRNA (PMID 25607892)

Effects on cell and tissue processes:
- [Pesticides co-treated with Phthalic Acids co-treated with the compound] affects regulation of male gonad development, in Gonads (PMID 29945228)

Compound: Androgen Antagonists (MeSH D000726)
